A drug

Properties:
* Formula: C20H24ClN3S. (C4H4O4)2
* Exact mass: 605.1599
* Mol weight: 606.09

Efficacy:
* Antipsychotic, Anti-emetic, Dopamine D2 receptor antagonist

Diseases:
* Schizophrenia

Targets:
* DRD2

Pathways of the targets:
* Neuroactive ligand-receptor interaction (hsa04080)
* Dopaminergic synapse (hsa04728)

Class:
* Neuropsychiatric agent
* DG01478  Dopamine antagonist
* DG01474  Dopamine D2-receptor antagonist
* DG03200  Antipsychotic agent
* DG01905  Phenothiazine antipsychotics

The drug described above: Prochlorperazine maleate (JP19/USP)
KEGG drug D00479
Also called: Compazine (TN)

Products:
* PROCHLORPERAZINE (PharmPak), PROCHLORPERAZINE MALEATE (A-S Medication Solutions), PROCHLORPERAZINE MALEATE (A-S Medication Solutions), PROCHLORPERAZINE MALEATE (A-S Medication Solutions), PROCHLORPERAZINE MALEATE (ANI Pharmaceuticals), PROCHLORPERAZINE MALEATE (Ajanta Pharma USA), PROCHLORPERAZINE MALEATE (American Health Packaging), PROCHLORPERAZINE MALEATE (Amneal Pharmaceuticals NY LLC), PROCHLORPERAZINE MALEATE (Aurobindo Pharma Limited), PROCHLORPERAZINE MALEATE (AvPAK), PROCHLORPERAZINE MALEATE (Bionpharma), PROCHLORPERAZINE MALEATE (Bionpharma), PROCHLORPERAZINE MALEATE (Bryant Ranch Prepack), PROCHLORPERAZINE MALEATE (Bryant Ranch Prepack), PROCHLORPERAZINE MALEATE (Bryant Ranch Prepack), PROCHLORPERAZINE MALEATE (Bryant Ranch Prepack), PROCHLORPERAZINE MALEATE (Cardinal Health 107), PROCHLORPERAZINE MALEATE (Chartwell RX), PROCHLORPERAZINE MALEATE (Direct_Rx), PROCHLORPERAZINE MALEATE (GLENMARK PHARMACEUTICALS), PROCHLORPERAZINE MALEATE (Jubilant Cadista Pharmaceuticals), PROCHLORPERAZINE MALEATE (Leading Pharma), PROCHLORPERAZINE MALEATE (Major Pharmaceuticals), PROCHLORPERAZINE MALEATE (Northstar Rx LLC), PROCHLORPERAZINE MALEATE (Northwind Health Company), PROCHLORPERAZINE MALEATE (Northwind Health Company), PROCHLORPERAZINE MALEATE (Northwind Health Company), PROCHLORPERAZINE MALEATE (NuCare Pharmaceuticals), PROCHLORPERAZINE MALEATE (PD-Rx Pharmaceuticals), PROCHLORPERAZINE MALEATE (PD-Rx Pharmaceuticals), PROCHLORPERAZINE MALEATE (Preferred Pharmaceuticals), PROCHLORPERAZINE MALEATE (Proficient Rx LP), PROCHLORPERAZINE MALEATE (QPharma), PROCHLORPERAZINE MALEATE (REMEDYREPACK), PROCHLORPERAZINE MALEATE (REMEDYREPACK), PROCHLORPERAZINE MALEATE (REMEDYREPACK), PROCHLORPERAZINE MALEATE (REMEDYREPACK), PROCHLORPERAZINE MALEATE (REMEDYREPACK), PROCHLORPERAZINE MALEATE (Redpharm Drug), PROCHLORPERAZINE MALEATE (Redpharm Drug), PROCHLORPERAZINE MALEATE (Redpharm Drug), PROCHLORPERAZINE MALEATE (Redpharm Drug), PROCHLORPERAZINE MALEATE (Sportpharm LLC), PROCHLORPERAZINE MALEATE (Zydus Lifesciences Limited), PROCHLORPERAZINE MALEATE (Zydus Pharmaceuticals (USA))

Classification:
* Anatomical Therapeutic Chemical (ATC) classification > N NERVOUS SYSTEM > N05 PSYCHOLEPTICS > N05A ANTIPSYCHOTICS > N05AB Phenothiazines with piperazine structure > N05AB04 Prochlorperazine
* USP drug classification > Antiemetics > Antiemetics, Other > Prochlorperazine
* USP drug classification > Antipsychotics > 1st Generation/Typical > Prochlorperazine
* Therapeutic category of drugs in Japan > 1  Agents affecting nervous system and sensory organs > 11  Agents affecting central nervous system > 117  Psychotropics > 1172  Phenothiazines
* Drug groups > Neuropsychiatric agent > DG01478  Dopamine antagonist > DG01474  Dopamine D2-receptor antagonist > DG00876  Prochlorperazine
* Drug groups > Neuropsychiatric agent > DG03200  Antipsychotic agent > DG01905  Phenothiazine antipsychotics > DG00876  Prochlorperazine
* Target-based classification of drugs > G Protein-coupled receptors > Rhodopsin family > Dopamine > DRD2
* Drugs listed in the Japanese Pharmacopoeia > Chemicals

Comment:
* Phenothiazine derivative
* Therapeutic category: 1172
* ATC code: N05AB04
* Chemical structure group: DG00876
* Product (DG00876): D00493<US> D00479<JP/US> D02022<JP> D02609<US>

Cross-references:
* CAS: 84-02-6
* PubChem: 7847545
* ChEBI: 8436
* LigandBox: D00479
* J-GLOBAL: J215.253C
